Pathway figure: Mycoplasmas and cancer: focus on nucleoside metabolism
Paper: Mycoplasmas and cancer: focus on nucleoside metabolism. Johan Vande Voorde, et al. EXCLI J. 2014;13:300-322. PMC4464442, Figure 2

Caption: . Schematic representation of the salvage and the de novo biosynthesis of purine nucleotides in mammalian cells. Dashed arrows represent enzyme activities that belong to the salvage pathway (modified from Hatse et al., 1999).
